Ctsg (MGI:MGI:88563)
Organism: Mus musculus
Type: Gene Ontology causal activity model

Annotated activities:
- Ctsg has heparin binding [GO_REF:0000008]
- Ctsg acts causally upstream of or within defense response to Gram-positive bacterium (input Staphylococcus aureus) [PMID 11907569]
- Ctsg acts causally upstream of or within response to lipopolysaccharide [PMID 10714686]
- Ctsg acts causally upstream of or within defense response to fungus (input NCBITaxon:5085) [PMID 10714686]
- Ctsg acts causally upstream of or within positive regulation of immune response [PMID 10714686]
- Ctsg acts causally upstream of or within neutrophil-mediated killing of gram-positive bacterium (input Staphylococcus aureus) [PMID 11907569]
- Ctsg acts causally upstream of or within proteolysis [GO_REF:0000008]
- Ctsg has peptidase activity [GO_REF:0000008]
- Ctsg has protein binding; input Apaf1 [PMID 12189154]
Other statements:
- Ctsg (located in secretory granule) [GO_REF:0000008]